Mestranol
Xenopus laevis, Comparative Toxicogenomics Database, MeSH D008656

Interactions in context:
- Mestranol inhibits the reaction [[6-fluorotestosterone co-treated with Norgestrel] binds to and results in increased activity of AR.L protein] (PMID 33049310)
- Mestranol binds to and results in increased activity of ESR1.L protein (PMID 33049310)
- Mestranol binds to and results in increased activity of ESR2.L protein (PMID 33049310)
